Text mining of the figure suggests these Homo sapiens genes: SHE, GRB2, PTEN

Caption: Insulin signalling pathway. Upon insulin stimulation, activation of insulin receptor and thus formation of many phosphotyrosine residues occur. Binding of IRS proteins and their phosphorylation precedes recruitment of PI3K, as well as subsequent PIP2 phosphorylation. Note that PIP3 can be converted to PIP2 through PTEN activity. PDK1 gets activated upon binding to PIP3, followed by the phosphorylation of PKC ζ/λ and AKT, which stimulate GLUT4 translocation towards the cell membrane and therefore glucose influx. Phosphorylated AKT mediates the repression of glycogenolysis, lipolysis, proteolysis, and gluconeogenesis as well as the activation of lipogenesis, glycogenesis, protein synthesis, and cell survival. The stimulation of insulin receptor is also accompanied by binding of adaptor proteins, known as Shc. The subsequent binding of Grb2 and Sos proteins initiates the MAPK cascade pathway. The activation of AKT and MAPK cascade results in the promotion of cell growth.
Paper: Erratum to “Is p53 Involved in Tissue-Specific Insulin Resistance Formation?”. Justyna Strycharz, et al. Oxid Med Cell Longev. 2017;2017:8036902. PMC5642448, Figure 1
Pathway figure: Insulin signalling pathway
